MNXR111220: enzyme N6-(dihydrolipoyl)lysine:NAD+ oxidoreductase

Reaction: NADH (MNXM10) + Enzyme N6-(lipoyl)lysine (MNXM741250) = Enzyme N6-(dihydrolipoyl)lysine (MNXM731216) + NAD(+) (MNXM8)
Not balanced or not checked.
Compounds:
- NADH (MNXM10; chebi:57945), C21H27N7O14P2, charge -2, SMILES NC(=O)C1=CN([C@@H]2O[C@H](COP(=O)([O-])OP(=O)([O-])OC[C@H]3O[C@@H](N4C=NC5=C4N=CN=C5N)[C@H](O)[C@@H]3O)[C@@H](O)[C@H]2O)C=CC1
- Enzyme N6-(lipoyl)lysine (MNXM741250; keggC:C15972), C8H14NOS2*, charge 0, SMILES [*]NC(=O)CCCC[C@@H]1CCSS1
- Enzyme N6-(dihydrolipoyl)lysine (MNXM731216; keggC:C15973), C8H16NOS2*, charge 0, SMILES [*]NC(=O)CCCC[C@@H](S)CCS
- NAD(+) (MNXM8; chebi:57540), C21H26N7O14P2, charge -1, SMILES NC(=O)C1=CC=C[N+]([C@@H]2O[C@H](COP(=O)([O-])OP(=O)([O-])OC[C@H]3O[C@@H](N4C=NC5=C4N=CN=C5N)[C@H](O)[C@@H]3O)[C@@H](O)[C@H]2O)=C1
EC numbers: 1.8.1.4 (dihydrolipoyl dehydrogenase)

The same reaction in each source database:
- KEGG R07618 (enzyme N6-(dihydrolipoyl)lysine:NAD+ oxidoreductase): Enzyme N6-(dihydrolipoyl)lysine + NAD+ <=> Enzyme N6-(lipoyl)lysine + NADH + H+
